gamma-Terpinene (cpd06790) in ModelSEED biochemistry

formula C10H16, charge 0, mass 136.0; SMILES CC1=CCC(C(C)C)=CC1; InChIKey YKFLAYDHMOASIY-UHFFFAOYSA-N

Synonyms: 1,4-p-Menthadiene; 1-Isopropyl-4-methyl-1,4-cyclohexadiene; 1-Isopropyl-4-methylcyclohexa-1,4-diene; 1-Methyl-4-(1-methylethyl)-1,4-cyclohexadiene; 1-methyl-4-(propan-2-yl)cyclohexa-1,4-diene; 1-methyl-4-propan-2-ylcyclohexa-1,4-diene; 4-Isopropyl-1-methyl-1,4-cyclohexadiene; Crithmene

KEGG C09900; MetaCyc CPD-8736; ChEBI 10577

Formed in:
- Geranyldiphosphate => PPi + gamma-Terpinene (rxn16815, EC 4.2.3.114)
Consumed in:
- 2 O2 + gamma-Terpinene + 2 reduced [NADPH--hemoprotein reductase] <=> 3 H2O + 2 H+ + Carvacrol + 2 oxidized [NADPH--hemoprotein reductase] (rxn56307)
- 2 O2 + gamma-Terpinene + 2 reduced [NADPH--hemoprotein reductase] <=> 3 H2O + 2 H+ + Thymol + 2 oxidized [NADPH--hemoprotein reductase] (rxn56308)